Causal activity model. Organism: Mus musculus.

1. activity of Blvra [mutant phenotype: PMID 29195835]
   is causally upstream of or within gallbladder development [mutant phenotype: PMID 29195835]

2. activity of Blvra [mutant phenotype: PMID 29195835]
   is causally upstream of or within step 3 (pigment metabolic process) [mutant phenotype: PMID 29195835]

3. pigment metabolic process
   occurs in: plasma [PMID 29195835]
   biliverdin and bilirubin

4. activity of Blvra [mutant phenotype: PMID 29195835]
   is causally upstream of or within step 5 (response to oxidative stress) [mutant phenotype: PMID 29195835]

5. response to oxidative stress
   occurs in: erythrocyte [PMID 29195835]

6. activity of Blvra [mutant phenotype: PMID 29195835]
   is causally upstream of or within step 7 (hemoglobin metabolic process) [mutant phenotype: PMID 29195835]

7. hemoglobin metabolic process
   occurs in: erythrocyte [PMID 29195835]

8. activity of Blvra [mutant phenotype: PMID 29195835]
   is causally upstream of or within step 9 (homeostasis of number of cells) [mutant phenotype: PMID 29195835]

9. homeostasis of number of cells
   occurs in: erythrocyte [PMID 29195835]

10. activity of Blvra [mutant phenotype: PMID 29195835]
   is causally upstream of or within step 11 (protein oxidation) [mutant phenotype: PMID 29195835]

11. protein oxidation
   input: Prrx2 [PMID 29195835]
   occurs in: erythrocyte [PMID 29195835]

12. protein dimerization activity, enabled by Prrx2 [direct assay: PMID 29195835]

Gene products: Blvra, Prrx2

Model: Blvra, Prx2 mouse PMID:29195835